EC 3.2.1.52: beta-N-acetylhexosaminidase (BRENDA) (part 21 of 23)
Reaction: hydrolysis of terminal non-reducing N-acetyl-D-hexosamine residues in N-acetyl-beta-D-hexosaminides

Stability:
- at 70°C for 10 min: most stable in potassium phosphate buffer, more stable under alkaline than acidic conditions; Geobacillus stearothermophilus [Sakai 1994]
- enzyme unstable, extensive purification only in presence of 20% glycerol possible; Escherichia coli [Yem 1976]
- high purification results in great loss of activity; Mugil cephalus [DeGaspari 1988]
- lyophilization reduces activity to 34.5%; Bombyx mori [Koga 1986]
- lyophilization results in marked decrease in activity; Acremonium persicinum [Eriquez 1979]
- no loss of activity on repeated freezing and thawing; Bos taurus [Sarber 1978]
- purification by N-acetylglucosamine-agarose columns results in extreme unstability of enzyme, extensive purification requires bovine serum albumin for retention of activity; Prunus serotina [Poulton 1985]
- relatively stable to freezing and thawing in 0.05 M citrate buffer pH 4.5; Trametes cinnabarina [Ohtakara 1988]
- resistant to mechanical inactivation by homogenization or freezing and thawing; Homo sapiens [Den Tandt 1991]
- stable after lyophilization; Hordeum vulgare [Mitchell 1976]
- stable to repeated freeze-thaw cycles and to lyophilization, 20-30% of activity are lost if enzyme concentration is decreased to 0.02 mg/ml, stable with 0.1 mg bovine serum albumin per ml; Streptomyces sp. [Trimble 1982]
- unstable during chromatography and dialysis; Bos taurus [Verpoorte 1972]
- unstable to freezing and thawing; Turbatrix aceti [Bedi 1984]

Storage:
- -10°C, crude culture supernatant; Turbatrix aceti [Bedi 1984]
- -20°C; Trichoderma harzianum [Koga 1991]
- -20°C, after 27 days 87.1% of activity remains; Bombyx mori [Koga 1986]
- -20°C, after 6 weeks no significant loss of activity; Triticum aestivum [Barber 1989]
- -20°C, buffer comprising 50 mM sodium phosphate, pH 5.8, 50 mm NaCl and 50% glycerol, stable for several months; Aggregatibacter actinomycetemcomitans [Manuel 2007]
- -20°C, crude enzyme, stable; Bacillus sp. (in: Bacteria) [Ortiz 1972]
- -20°C, crude extract; Bos taurus [Verpoorte 1972]
- -20°C, enzyme preparation concentrated by ultrafiltration; Penicillium oxalicum [Yamamoto 1985]
- -20°C, glycerol (20% final concentration) and phosphate buffer at pH 7.3, several months, loss of catalytic activity in diluted buffers within a day at 4 °C; Cellulomonas fimi [Mayer 2006]
- -20°C, in 10 mM sodium acetate buffer pH 4.0, very unstable; Mugil cephalus [DeGaspari 1988]
- -20°C, in 5-50 mM sodium citrate buffer pH 4.0, very stable, even after repeated freeze-thawing; Mugil cephalus [DeGaspari 1988]
- -20°C, in presence of 20% glycerol stable for at least 2 months, even more stable in 50% glycerol; Escherichia coli [Yem 1976]
- -20°C, low molecular weight form EII, concentrated by ultrafiltration; Mucor fragilis [Yamamoto 1986]
- -20°C, lyophilized; Pisum sativum [Harley 1987]
- -20°C, N-acetyl-glucosaminidase and -galactosaminidase completely lose activity after several days; Rattus norvegicus, Bos taurus [Frohwein 1967]
- -20°C, N-acetyl-hexosaminidase, in presence of ammonium sulfate, after several weeks: precipitate devoid of enzymatic activity forms but can be removed by centrifugation, further purification: loss of activity after several days at -20°C; Rattus norvegicus, Bos taurus [Frohwein 1967]
- -20°C, purified enzyme, stable; Acremonium persicinum [Eriquez 1979]
- -20°C, stable for at least 1 year; Bos taurus [Sarber 1978]
- -20°C, stable for several weeks; Lupinus luteus [Pocsi 1990a]
- -70°C, hexosaminidase A, B and I2 separated from each other; Homo sapiens [Dewji 1986]
- -70°C, in presence of 20% glycerol stable for at least 3 months, even more stable in 50% glycerol; Escherichia coli [Yem 1976]
- -70°C, purified enzyme, stable for at least 6 months; Vibrio furnissii [Keyhani 1996]
- -80°C, crude cell-free extract, 0.25-2.0 mg protein/ml; Mycolicibacterium phlei, Mycobacterium tuberculosis variant microti, Mycobacterium leprae [Wheeler 1982]
- 0-4°C, stable for several days without appreciable loss of activity; Rhinella arenarum [Martinez 2000]
- 0°C, half-life of the purified enzyme is 6 days; Sclerotinia fructigena [Reyes 1973]
- 0°C, in 10% glycerol, pH 5.0-6.0, no loss of activity in 4 months; Styela plicata [Shigeta 1982]
- 2°C, in (NH4)2SO4, stable; Bos taurus [Verpoorte 1972]
- 4°C, after 2 months of storage in phosphate buffer pH 5.0 only form I shows decrease of activity by 50-60%, after 4 months a new form of enzyme with a molecular weight of 62000 Da and a Km of 0.056 mM appears; Trigonella foenum-graecum [Bouquelet 1978]
- 4°C, crude supernatant fraction stable for at least a year; Streptomyces sp. [Trimble 1982]
- 4°C, elution buffer (20 mM sodium phosphate, 80 mM imidazole pH 7.5 and 300 mM NaCl), several months; Cellulomonas fimi [Mayer 2006]
- 4°C, enzyme purified in presence of bovine serum albumin, storage in presence of 0.04% w/v sodium azide, enzyme retains 76% of activity after 5 months; Prunus serotina [Poulton 1985]
- 4°C, enzyme solution unstable; Hordeum vulgare [Mitchell 1976]
- 4°C, liver enzyme type S, concentrated by ultrafiltration to 0.18 mg/ml, in 0.04 citrate buffer and in presence of 0.2 mg/ml bovine serum albumin stable for at least 3 months; Homo sapiens [Potier 1979]
- 4°C, not stable, rapid decrease of activity after the first 12 days; Bombyx mori [Koga 1986]
- 4°C, purified and concentrated enzyme in McIlvaine buffer pH 5.0 conserved with 0.03% (w/v) NaN3, ca 6 months, less than 20% loss of activity; Aspergillus versicolor [Bojarova 2019]
- 4°C, purified enzyme after sterilization stable for at least 6 months; Streptomyces sp. [Trimble 1982]
- 4°C, purified enzyme stable for few weeks; Tritrichomonas suis [Edwards 1975]
- 4°C, purified enzyme, stable for several months in presence of 30% (NH4)2SO4 in 50 mM phosphate buffer, pH 7.0; Turbatrix aceti [Bedi 1984]
- 4°C, stable for 6 weeks; Phycomyces blakesleeanus [Cohen 1986]
- 4°C, stable for several months; Limulus polyphemus [Jain 1977]
- 4°C, wild type and mutant enzymes, stable for at least 2 weeks; Streptomyces sp. [Mark 1998]
- enzyme can be stored at -20°C; Bos taurus [Gao 2001]
- frozen; Hordeum vulgare [Mitchell 1976]
- lyophilization; Gallus gallus [Ogawa 1983]
- refrigerated temperatures, stable for several days; Acremonium persicinum [Eriquez 1979]

Organic solvents:
- 2-mercaptoethanol (denaturation in subunits); Bos taurus [Khar 1977]
- 2-mercaptoethanol (with 2 mM hydrolysis of p-nitrophenyl-beta-2-acetamido-2-deoxy-D-glucopyranoside is reduced to 22%, hydrolysis of p-nitrophenyl-beta-2-acetamido-2-deoxy-D-galactopyranoside to 20%); Acremonium persicinum [Eriquez 1979]
- acetonitrile; Geobacillus stearothermophilus [Sakai 1994]
- dimethyl sulfoxide (80%, 18.0% of activity remains); Geobacillus stearothermophilus [Sakai 1994]
- dimethyl sulfoxide (with 7.5% 14% of activity remains); Homo sapiens [Den Tandt 1991]
- dimethylformamide (80%, 13.9% of activity remains); Geobacillus stearothermophilus [Sakai 1994]
- dimethylformamide (with 7.5% 9% of activity remains); Homo sapiens [Den Tandt 1991]
- dioxane; Geobacillus stearothermophilus [Sakai 1994]
- dithiothreitol (2 mM cause total inhibition); Bos taurus [Verpoorte 1972]
- dithiothreitol (reduction, produces fragments of 63000, 56000, 36000 and 28000 Da); Homo sapiens [Mahuran 1990]
- Ethanol; Geobacillus stearothermophilus [Sakai 1994]
- guanidine-HCl (4 M at 37°C for 30 min, 54% of activity remains); Geobacillus stearothermophilus [Sakai 1994]
- guanidine-HCl (denaturation in subunits); Bos taurus [Khar 1977]
- n-Butanol; Geobacillus stearothermophilus [Sakai 1994]
- n-propanol; Geobacillus stearothermophilus [Sakai 1994]
- Pyridine; Geobacillus stearothermophilus [Sakai 1994]
- sodium dodecyl sulfate (0.1% and 1% SDS decrease activity to 66% and 26%); Geobacillus stearothermophilus [Sakai 1994]
- sodium dodecyl sulfate (complete inactivation with 0.2% in less than 2 h at 37°C); Streptomyces sp. [Trimble 1982]
- Triton X-100 (loss of 70% of activity with 0.2% after 5 h at 37°C); Streptomyces sp. [Trimble 1982]
- Triton X-100 (prevents loss of activity caused by dilution); Ovis aries [Woollen 1961]
- Triton X-100 (stabilizes activity of purified enzyme); Triticum aestivum [Barber 1989]
- urea (8 M at 37°C for 30 min, 91% of activity remains); Geobacillus stearothermophilus [Sakai 1994]
- urea (denaturation in subunits); Bos taurus [Khar 1977]

Crystal structure:
- 2.1 A crystal structure of the N-terminal domain of StrH, residues Glu175-Lys642, complexed with N-acetylglucosamine. It adopts an overall structure similar to other GH20 enzymes, a (beta/alpha)8 TIM-barrel with the active site residing at the center of the beta-barrel convex side; Streptococcus pneumoniae [Jiang 2011]
- complex of Bacteroides thetaiotaomicron BtGH84 with the inhibitor, analysis at 2 A resolution, data quality and structure refinement statistics shown, unsaturated ring is distorted away from its favoured solution phase conformation indicating potential for improved inhibitor potency; Bacteroides thetaiotaomicron [Scaffidi 2007]
- H-bonding interactions of Hex with N-acetylglucosamine-thiazoline; Streptomyces plicatus [Amorelli 2008]
- hanging drop vapor diffusion method, using 1.0 M ammonium sulfate, 20% (w/v) PEG 3350, and 100 mM HEPES, pH 8.0; Aspergillus oryzae [Skerlova 2018]
- hanging-drop method, crystal structure of beta-hexosaminidase B, alone at 2.4 A and in complex with the mechanistic inhibitor GalNAc-isofagomine at 2.2 A or N-acetyl-beta-D-glucosamine-thiazoline at 2.5 A resolution; Homo sapiens [Mark 2003]
- hanging-drop vapour-diffusion method, crystal structure of a complex of beta-hexosaminidase B with a transition state analogue inhibitor 1-acetamido-2-deoxy-D-glucono-1,5-lactone at 2.3 A resolution; Homo sapiens [Maier 2003]
- hanging-drop vapour-diffusion method, crystals of primitive monoclinic and primitive tetragonal crystal forms, to resolutions of 3.2 and 2.4 A, respectively; Aspergillus oryzae [Vanek 2011]
- hanging-drop vapour-diffusion method. Structure of beta-hexosaminidase to 2.2 A resolution, complex between the cyclic intermediate analogue N-acetylglucosamine-thiazoline and beta-hexosaminidase to 2.1 A resolution; Streptomyces plicatus [Mark 2001]
- hexosaminidase B, space group P6122 i.e. enantiomorph, 3.2 A resolution; Homo sapiens [Church 1992]
- native enzyme andd in complex with TMG-chitotriomycin, both to 2.1 A resolution. Enzyme displays large conformational changes linked to an open-close mechanism at the entrance of the active site, which is characterized by the lid residue, Trp448. Structure shows a homodimeric enzyme with the two monomers in the adjacent asymmetry units. Each monomer is N-glycosylated at Asn164 and Asn375. All of the 12 cysteine residues of each monomer contribute to the intradisulfide bonds; Ostrinia furnacalis [Liu 2011]
- purified recombinant enzyme fragments: GH84C catalytic module fragment, and GH84C fragment comprising the catalytic module and the adjacent CBM32, as well as a fragment with the FN3 module, hanging drop vapor diffusion method, 10-25 mg/ml protein in 20 mM Tris-HCl, pH 8.0, is mixed with precipitant solution containing 0.1 M Tris-HCl, pH 7.5, 0.1 M MgCl2, 15% w/v PEG 4000, or 0.1 M sodium acetate, pH 3.5, 4% w/v PEG 8000, at 18°C, structure determination and analysis by combination of small angle X-ray scattering and X-ray crystallography at 1.8-3.3 A resolution; Clostridium perfringens [Ficko-Blean 2009]
- purified recombinant wild-type isozymes Hex1 and Hex2, and mutant Hex1-DELTAC, and of isozymes in complex with N-acetyl-beta-D-glucosamine and N-acetyl-beta-D-galactosmaine, by hanging drop vapor diffusion method, mixing 0.001 ml of protein solution, with 10 mg/ml protein in 10 mM HEPES-sodium buffer, pH 7.4, 150 mM NaCl, 10 mM 2-mercaptoethanol, with 0.001 ml of precipitant containing 0.2 M (NH4)2SO4, 20% w/v PEG 2000 and 0.1 M sodium acetate buffer, pH 4.6, X-ray diffraction structure determination and analysis at 1.6-1.9 A resolution, molecular replacement method; Paenibacillus sp. TS12 [Sumida 2009]
- vapor diffusion method; Homo sapiens [Lemieux 2006]

Cloning:
- characterization of the v-chiA of Cydia pomonella GV (CpGV) by constructing a recombinant Bombyx mori NPV (BmNPV) in which BmNPV v-chiA is replaced by CpGV v-chiA; Cydia pomonella granulovirus [Daimon 2007]
- expressed in baculovirus-infected sf9 insect cells; Nilaparvata lugens [Zhang 2017]
- expressed in Escherichia coli; Symbiobacterium thermophilum, Homo sapiens [Ogawa 2006, Scaffidi 2007]
- expressed in Escherichia coli BL21; Bacteroides thetaiotaomicron [Scaffidi 2007]
- expressed in Escherichia coli BL21 (DE3) cells; Stackebrandtia nassauensis [Wang 2019]
- expressed in Escherichia coli BL21(DE3) cells; Cellulomonas fimi, Homo sapiens, Akkermansia muciniphila, Streptomyces alfalfae [Mayer 2006, Alteen 2016, Wang 2018, Lv 2019]
- expressed in Escherichia coli BL21(DE3)pLysS cells; Homo sapiens [Gutternigg 2009]
- expressed in Escherichia coli BL21(DE3)pLysS cells. Plasmid encoding an N-terminally Myc-tagged form of the full-length murine hexosaminidase transfected into murine NIH 3T3 fibroblast cells. Myc-tagged protein transfected into COS cells; Mus musculus [Gutternigg 2009]
- expressed in Escherichia coli T7 Express lysY cells; uncultured Bacteroidetes bacterium, uncultured Actinomycetales bacterium [Jamek 2018]
- expressed in Pichia pastoris; Ostrinia furnacalis, Homo sapiens [Chen 2018, Dong 2019]
- expressed in Pichia pastoris GS115 cells; Homo sapiens [Shen 2018]
- expressed in Pichia pastoris strain KM71H; Aspergillus versicolor [Bojarova 2019]
- expressed in Pichia pastoris strain X33; Bacillus subtilis [Jiang 2019]
- expressed in Pichia pastoris X-33 cells; Palaemon carinicauda [Sun 2018]
- expressed in Sf21 cells. HEXO fluorescent protein fusions transiently expressed in Nicotiana benthamiana; Arabidopsis thaliana [Strasser 2007]
- expression in Escherichia coli; Saccharolobus solfataricus [Ferrara 2014]
- expression in Escherichia coli, Chi-I; Salinivibrio costicola [Aunpad 2007]
- expression in Escherichia coli, Chi-II; Salinivibrio costicola [Aunpad 2007]
- expression in Pichia pastoris; Ostrinia furnacalis [Liu 2011]
- expression in Pichia pastoris. Poor expression in Escherichia coli; Medicago truncatula [Wang 2023]
- expression of His-tagged enzyme fragments; Clostridium perfringens [Ficko-Blean 2009]
- expression of His-tagged wild-type isozymes Hex1 and Hex2, and of Hex1 mutants in Escherichia coli strain BL21(DE3), subcloning in Escherichia coli strain DH5alpha; Paenibacillus sp. TS12 [Sumida 2009]
- full-length cDNA cloned into the pCRs4-TOPOs vector; Tribolium castaneum [Hogenkamp 2008]
- gene and isozyme BmGlcNAcase 1, expression in Trichoplusia ni TN5 cells using the baculovirus tranfection method; Bombyx mori [Kokuho 2010]
- gene and isozyme BmGlcNAcase 2, DNA and amino acid sequence determnination and analysis, genetic structure, phylogenetic analysis, and sequence comparisons, expression in Trichoplusia ni TN5 cells using the baculovirus tranfection method; Bombyx mori [Kokuho 2010]
- gene cbsA, expression of the His-tagged enzyme in Escherichia coli strain BL21(DE3), subcloning in Escherichia coli strain DH5alpha; Thermotoga neapolitana [Choi 2009]
- gene CpHEX1, DNA and amino acid sequence determination and analysis, phylogenetic analysis, expression in Escherichia coli strain BL21; Coccidioides posadasii [Lunetta 2010]
- gene CpHEX2, DNA and amino acid sequence determination and analysis, phylogenetic analysis, expression in Escherichia coli strain BL21; Coccidioides posadasii [Lunetta 2010]
- gene lnbA, recombinant expression of His6-tagged enzyme in Escherichia coli strain BL21(DE3); Lactococcus lactis [Nguyen 2012]
- gene nagA, DNA and amino acid sequence determination and analysis, expression of the His-tagged enzyme in Escherichia coli strain BL21(DE3), subcloning in Escherichia coli strain DH5alpha; Thermotoga maritima MSB8 [Choi 2009]
- HEXO1 lacking its 32 N-terminal amino acids is cloned into baculovirus transfer vector pVTBac-His-1 and is expressed in Sf21. HEXO fluorescent protein fusions transiently expressed in Nicotiana benthamiana; Arabidopsis thaliana [Strasser 2007]
- into Escherichia coli; Streptomyces sp., Vibrio furnissii [Mark 1998, Keyhani 1996]
- ligated with vector pQE-30 and expressed in Escherichia coli BL21(DE3); Aeromonas hydrophila [Lan 2008]
- recombinant His-tagged HexA is produced in the methylotrophic yeast Ogataea minuta (alpha-1,6-mannosyltransferase-deficient). Genes encoding the alpha- and beta-subunits of HexA are integrated into the yeast cell, and the heterodimer is expressed together with its isozymes HexS (alphaalpha) and HexB (betabeta). A total of 57 mg of beta-hexosaminidase isozymes, of which 13 mg was HexA (alphabeta), is produced per liter of medium. The C terminus of the beta-subunit appears to be truncated in Ogataea minuta recombinant HexA; Homo sapiens [Akeboshi 2007]

References:
[Wheeler 1982] Wheeler, P.R.; Bharadwaj, V.P.; Gregory, D. N-Acetyl-beta-glucosaminidase, beta-glucuronidase and acid phosphatase in Mycobacterium leprae (1982), J. Gen. Microbiol., 128, 1063-1071.
[Frohwein 1967] Frohwein, Y.Z.; Gatt, S. Isolation of beta-N-acetylhexosaminidase, beta-N-acetylglucosaminidase, and beta-N-acetylgalactosaminidase from calf brain (1967), Biochemistry, 6, 2775-2782.
[Ohtakara 1988] Ohtakara, A. Chitinase and beta-N-acetylhexosaminidase from Pycnoporus cinnabarinus (1988), Methods Enzymol., 161, 462-470.
[Barber 1989] Barber, M.S.; Ride, J.P. Purification and properties of a wheat leaf N-acetyl-beta-D-hexosaminidase (1989), Plant Sci., 60, 163-172.
[DeGaspari 1988] DeGaspari, R.; Li, S.C.; Li, Y.T. A GM2-specific beta-hexosaminidase from the roe of striped mullet (Mugil cephalus) (1988), J. Biol. Chem., 263, 1325-1328.
[Harley 1987] Harley, S.M.; Beevers, L. Isozymes of beta-N-acetylhexosaminidase from pea seeds (Pisum sativum L.) (1987), Plant Physiol., 85, 1118-1122.
[Yamamoto 1986] Yamamoto, K.; Tsuji, Y.; Matsushita, S.; Kumagai, H.; Tochikura, T. Purification and properties of beta-N-acetylhexosaminidase from Mucor fragilis grown in bovine blood (1986), Appl. Environ. Microbiol., 51, 1019-1023.
[Dewji 1986] Dewji, N.N.; De-Keyser, D.R.; Stirling, J.L. Purification and characterization of beta-N-acetylhexosaminidase I2 from human liver (1986), Biochem. J., 234, 157-162.
[Poulton 1985] Poulton, J.E.; Thomas, M.A.; Ottwell, K.K.; McCormick, S.J. Partial purification and characterization of a beta-N-acetylhexosaminidase from black cherry (Prunus serotina Ehrh.) seeds (1985), Plant Sci., 42, 107-114.
[Yamamoto 1985] Yamamoto, K.; Lee, K.M.; Kumagai, H.; Tochikura, T. Purification and characterization of beta-N-acetylhexosaminidase from Penicillium oxalicum (1985), Agric. Biol. Chem., 49, 611-619.
[Ogawa 1983] Ogawa, Y.; Nakamura, R.; Sato, Y. Purification of beta-N-acetylhexosaminidase from egg white abd the microsomal and lysosomal fractions of hen oviduct (1983), Agric. Biol. Chem., 47, 2085-2089.
[Shigeta 1982] Shigeta, S.; Matsuda, A.; Oka, S. Purification and characterization of a beta-N-acetylhexosaminidase of sea-squirt (1982), J. Biochem., 92, 163-172.
[Potier 1979] Potier, M.; Teitelbaum, J.; Melancon, S.B.; Dallaire, L. Purification and some properties of liver and brain beta-N-acetyl-hexosaminidase S (1979), Biochim. Biophys. Acta, 566, 80-87.
[Eriquez 1979] Eriquez, L.A.; Pisano, M.A. Purification and characterization of an extracellular beta-N-acetylhexosaminidase from Paecilomyces persicinus (1979), J. Bacteriol., 137, 620-626.
[Sarber 1978] Sarber, R.L.; Distler, J.J.; Jourdian, G.W. beta-N-Acetylhexosaminidase from bovine testes (1978), Methods Enzymol., 50, 520-523.
[Bouquelet 1978] Bouquelet, S.; Spik, G. Properties of four molecular forms of N-acetyl-beta-D-hexosaminidase isolated from germinating seeds of fenugreek (Trigonella foenum graecum) (1978), Eur. J. Biochem., 84, 551-559.
[Edwards 1975] Edwards, R.G.; Thomas, P.; Westwood, J.H. The purification and properties of a beta-N-acetylhexosaminidase from Trichomonas foetus (1975), Biochem. J., 151, 145-148.
[Koga 1991] Koga, K.; Iwamoto, Y.; Sakamoto, H.; Hatano, K.; Sano, M.; Kato, I. Purification and characterization of beta-N-acetylhexosaminidase from Trichoderma harzianum (1991), Agric. Biol. Chem., 55, 2817-2823.
[Mark 1998] Mark, B.L.; Wasney, G.A.; Salo, T.J.S.; Khan, A.M.; Cao, Z.; Robbins, P.W.; James, M.N.G.; Triggs-Raine, B.L. Structural and functional characterization of Streptomyces plicatus beta-N-acetylhexosaminidase by comparative molecular modeling and site-directed mutagenesis (1998), J. Biol. Chem., 273, 19618-19624.
[Keyhani 1996] Keyhani, N.O.; Roseman, S. The chitin catabolic cascade in the marine bacterium Vibrio furnissii: Molecular cloning, isolation, and characterization of a periplasmic beta-N-acetylhexosaminidase (1996), J. Biol. Chem., 271, 33425-33432.
[Church 1992] Church, W.B.; Swenson, L.; James, M.N.G. Crystallization of human beta-N-acetylhexosaminidase B (1992), J. Mol. Biol., 227, 577-580.
[Sakai 1994] Sakai, K.; Narihara, M.; Kasama, Y.; Wakayama, M.; Moriguchi, M. Purification and characterization of thermostable beta-N-acetylhexosaminidase of Bacillus stearothermophilus CH-4 isolated from chitin-containing compost (1994), Appl. Environ. Microbiol., 60, 2911-2915.
[Pocsi 1990a] Pocsi, I.; Kiss, L.; Nanasi, P. Studies on the N-acetyl-beta-D-hexosaminidase B from germinating Lupinus luteus L. seeds: I. Purification and characterization (1990), Biochim. Biophys. Acta, 1039, 110-118.
[Den Tandt 1991] Den Tandt, W.R.; Scharpe, S. Characteristics of hexosaminidase A in homogenates of white blood cells using methylumbelliferyl-N-acetyl-beta-D-glucosaminide-6-sulphate as substrate (1991), Clin. Chim. Acta, 199, 231-236.
[Mahuran 1990] Mahuran, D.J. Characterization of human placental beta-hexosaminidase I2: Proteolytic processing intermediates of hexosaminidase A (1990), J. Biol. Chem., 265, 6794-6799.
[Koga 1986] Koga, D.; Nakashima, M.; Matsukara, T.; Kimura, S.; Ide, A. Purification and properties of beta-N-acetyl-D-glucosaminidase from alimentary canal of the silkworm, Bombyx mori (1986), Agric. Biol. Chem., 50, 2357-2368.
[Cohen 1986] Cohen, R.J. beta-N-Acetylglucosaminidase from Phycomyces blakesleeanus (1986), Plant Sci., 43, 93-101.
[Bedi 1984] Bedi, G.S.; Shah, R.H.; Bahl, O.P. Studies on Turbatrix aceti beta-N-acetylglucosaminidase. 1.Purification and physicochemical characterization (1984), Arch. Biochem. Biophys., 233, 237-250.
[Khar 1977] Khar, A.; Anand, S.R. Studies on the glycosidases of semen. Purification and properties of beta-N-acetylglucosaminidase from bull sperm (1977), Biochim. Biophys. Acta, 483, 141-151.
[Jain 1977] Jain, R.S.; Binder, R.L.; Walz, C.; Buck, C.A.; Warren, L. Purification of beta-N-acetyl-D-glucosaminidase of the horseshoe crab by affinity chromatography (1977), J. Chromatogr., 136, 141-146.
[Yem 1976] Yem, D.W.; Wu, H.C. Purification and properties of beta-N-acetylglucosaminidase from Escherichia coli (1976), J. Bacteriol., 125, 324-331.
[Ortiz 1972] Ortiz, J.M.; Gillespie, J.B.; Berkeley, R.C.W. An exo-beta-N-acetylglucosaminidase from Bacillus subtilis B. Extraction and purification (1972), Biochim. Biophys. Acta, 289, 174-186.
[Reyes 1973] Reyes, F.; Byrde, R.J. Partial purification and properties of a beta-N-acetylglucosaminidase from the fungus Sclerotina fructigena (1973), Biochem. J., 131, 381-388.
[Verpoorte 1972] Verpoorte, J.A. Purification of two beta-N-acetyl-D-glucosaminidases from beef spleen (1972), J. Biol. Chem., 247, 4787-4793.
[Mitchell 1976] Mitchell, E.D.; Houston, C.W.; Latimer, S.B. Purification and properties of a beta-N-acteylaminoglucohydrolase from malted barley (1976), Phytochemistry, 15, 1869-1871.
[Trimble 1982] Trimble, R.B.; Tarentino, A.L.; Evans Aumick, G.; Maley, F. endo-beta-N-Acetylglucosaminidase L from Streptomyces plicatus (1982), Methods Enzymol., 83, 603-610.
[Woollen 1961] Woollen, J.W.; Heymorth, R.; Walker, P.G. Studies on glucosaminidases. 3. Testicular N-acetyl-beta-D-glucosaminidase and N-acetyl-beta-D-galactosaminidase (1961), Biochem. J., 78, 111-116.
[Mark 2001] Mark, B.L.; Vocadlo, D.J.; Knapp, S.; Triggs-Raine, B.L.; Withers, S.G.; James, M.N. Crystallographic evidence for substrate-assisted catalysis in a bacterial beta-hexosaminidase (2001), J. Biol. Chem., 276, 10330-10337.
[Mark 2003] Mark, B.L.; Mahuran, D.J.; Cherney, M.M.; Zhao, D.; Knapp, S.; James, M.N. Crystal structure of human beta-hexosaminidase B: understanding the molecular basis of Sandhoff and Tay-Sachs disease (2003), J. Mol. Biol., 327, 1093-1109.
[Maier 2003] Maier, T.; Strater, N.; Schuette, C.G.; Klingenstein, R.; Sandhoff, K.; Saenger, W. The X-ray crystal structure of human beta-hexosaminidase B provides new insights into Sandhoff disease (2003), J. Mol. Biol., 328, 669-681.
[Martinez 2000] Martinez, M.L.; Martelotto, L.; Cabada, M.O. Purification and biological characterization of N-acetyl-beta-D-glucosaminidase from Bufo arenarum spermatozoa (2000), Mol. Reprod. Dev., 57, 194-203.
[Ogawa 2006] Ogawa, M.; Kitagawa, M.; Tanaka, H.; Ueda, K.; Watsuji, T.; Beppu, T.; Kondo, A.; Kawachi, R.; Oku, T.; Nishio, T. A beta-N-acetylhexosaminidase from Symbiobacterium thermophilum; gene cloning, overexpression, purification and characterization (2006), Enzyme Microb. Technol., 38, 457-464.
[Mayer 2006] Mayer, C.; Vocadlo, D.J.; Mah, M.; Rupitz, K.; Stoll, D.; Warren, R.A.; Withers, S.G. Characterization of a beta-N-acetylhexosaminidase and a beta-N-acetylglucosaminidase/beta-glucosidase from Cellulomonas fimi (2006), FEBS J., 273, 2929-2941.
[Lemieux 2006] Lemieux, M.J.; Mark, B.L.; Cherney, M.M.; Withers, S.G.; Mahuran, D.J.; James, M.N. Crystallographic Structure of Human beta-Hexosaminidase A: Interpretation of Tay-Sachs Mutations and Loss of G(M2) Ganglioside Hydrolysis (2006), J. Mol. Biol., 359, 913-929.
[Aunpad 2007] Aunpad, R.; Rice, D.W.; Sedelnikova, S.; Panbangred, W. Biochemical characterisation of two forms of halo- and thermo-tolerant chitinase C of Salinivibrio costicola expressed in Escherichia coli (2007), Ann. Microbiol., 57, 249-257.
[Akeboshi 2007] Akeboshi, H.; Chiba, Y.; Kasahara, Y.; Takashiba, M.; Takaoka, Y.; Ohsawa, M.; Tajima, Y.; Kawashima, I.; Tsuji, D.; Itoh, K.; Sakuraba, H.; Jigami, Y. Production of recombinant beta-hexosaminidase A, a potential enzyme for replacement therapy for Tay-Sachs and Sandhoff diseases, in the methylotrophic yeast Ogataea minuta (2007), Appl. Environ. Microbiol., 73, 4805-4812.
[Daimon 2007] Daimon, T.; Katsuma, S.; Kang, W.K.; Shimada, T. Functional characterization of chitinase from Cydia pomonella granulovirus (2007), Arch. Virol., 152, 1655-1664.
[Manuel 2007] Manuel, S.G.; Ragunath, C.; Sait, H.B.; Izano, E.A.; Kaplan, J.B.; Ramasubbu, N. Role of active-site residues of dispersin B, a biofilm-releasing beta-hexosaminidase from a periodontal pathogen, in substrate hydrolysis (2007), FEBS J., 274, 5987-5999.
[Scaffidi 2007] Scaffidi, A.; Stubbs, K.A.; Dennis, R.J.; Taylor, E.J.; Davies, G.J.; Vocadlo, D.J.; Stick, R.V. A 1-acetamido derivative of 6-epi-valienamine: an inhibitor of a diverse group of beta-N-acetylglucosaminidases (2007), Org. Biomol. Chem., 5, 3013-3019.
[Strasser 2007] Strasser, R.; Bondili, J.S.; Schoberer, J.; Svoboda, B.; Liebminger, E.; Gloessl, J.; Altmann, F.; Steinkellner, H.; Mach, L. Enzymatic properties and subcellular localization of Arabidopsis beta-N-acetylhexosaminidases (2007), Plant Physiol., 145, 5-16.
[Gutternigg 2009] Gutternigg, M.; Rendic, D.; Voglauer, R.; Iskratsch, T.; Wilson, I.B. Mammalian cells contain a second nucleocytoplasmic hexosaminidase (2009), Biochem. J., 419, 83-90.
[Amorelli 2008] Amorelli, B.; Yang, C.; Rempel, B.; Withers, S.G.; Knapp, S. N-Acetylhexosaminidase inhibitory properties of C-1 homologated GlcNAc- and GalNAc-thiazolines (2008), Bioorg. Med. Chem. Lett., 18, 2944-2947.
[Lan 2008] Lan, X.; Zhang, X.; Kodaira, R.; Zhou, Z.; Shimosaka, M. Gene cloning, expression, and characterization of a second beta-N-acetylglucosaminidase from the chitinolytic bacterium Aeromonas hydrophila strain SUWA-9 (2008), Biosci. Biotechnol. Biochem., 72, 492-498.
[Hogenkamp 2008] Hogenkamp, D.G.; Arakane, Y.; Kramer, K.J.; Muthukrishnan, S.; Beeman, R.W. Characterization and expression of the beta-N-acetylhexosaminidase gene family of Tribolium castaneum (2008), Insect Biochem. Mol. Biol., 38, 478-489.
[Gao 2001] Gao, Y.; Wells, L.; Comer, F.I.; Parker, G.J.; Hart, G.W. Dynamic O-glycosylation of nuclear and cytosolic proteins: cloning and characterization of a neutral, cytosolic beta-N-acetylglucosaminidase from human brain (2001), J. Biol. Chem., 276, 9838-9845.
[Kokuho 2010] Kokuho, T.; Yasukochi, Y.; Watanabe, S.; Inumaru, S. Molecular cloning and expression profile analysis of a novel beta-D-N-acetylhexosaminidase of domestic silkworm (Bombyx mori) (2010), Genes Cells, 15, 525-536.
[Ficko-Blean 2009] Ficko-Blean, E.; Gregg, K.J.; Adams, J.J.; Hehemann, J.H.; Czjzek, M.; Smith, S.P.; Boraston, A.B. Portrait of an enzyme, a complete structural analysis of a multimodular beta-N-acetylglucosaminidase from Clostridium perfringens (2009), J. Biol. Chem., 284, 9876-9884.
[Choi 2009] Choi, K.H.; Seo, J.Y.; Park, K.M.; Park, C.S.; Cha, J. Characterization of glycosyl hydrolase family 3 beta-N-acetylglucosaminidases from Thermotoga maritima and Thermotoga neapolitana (2009), J. Biosci. Bioeng., 108, 455-459.
[Sumida 2009] Sumida, T.; Ishii, R.; Yanagisawa, T.; Yokoyama, S.; Ito, M. Molecular cloning and crystal structural analysis of a novel beta-N-acetylhexosaminidase from Paenibacillus sp. TS12 capable of degrading glycosphingolipids (2009), J. Mol. Biol., 392, 87-99.
[Lunetta 2010] Lunetta, J.M.; Johnson, S.M.; Pappagianis, D. Molecular cloning, characterization and expression analysis of two beta-N-acetylhexosaminidase homologs of Coccidioides posadasii (2010), Med. Mycol., 48, 744-756.
[Vanek 2011] Vanek, O.; Brynda, J.; Hofbauerova, K.; Kukacka, Z.; Pachl, P.; Bezouska, K.; Rezacova, P. Crystallization and diffraction analysis of beta-N-acetylhexosaminidase from Aspergillus oryzae (2011), Acta Crystallogr. Sect. F, 67, 498-503.
[Liu 2011] Liu, T.; Zhang, H.; Liu, F.; Wu, Q.; Shen, X.; Yang, Q. Structural determinants of an insect beta-N-Acetyl-D-hexosaminidase specialized as a chitinolytic enzyme (2011), J. Biol. Chem., 286, 4049-4058.
[Jiang 2011] Jiang, Y.L.; Yu, W.L.; Zhang, J.W.; Frolet, C.; Di Guilmi, A.M.; Zhou, C.Z.; Vernet, T.; Chen, Y. Structural basis for the substrate specificity of a novel {beta}-N-acetyl-hexosaminidase StrH from Streptococcus pneumoniae R6 (2011), J. Biol. Chem., 286, 43004-43012.
[Ferrara 2014] Ferrara, M.C.; Cobucci-Ponzano, B.; Carpentieri, A.; Henrissat, B.; Rossi, M.; Amoresano, A.; Moracci, M. The identification and molecular characterization of the first archaeal bifunctional exo-beta-glucosidase/N-acetyl-beta-glucosaminidase demonstrate that family GH116 is made of three functionally distinct subfamilies (2014), Biochim. Biophys. Acta, 1840, 367-377.
[Nguyen 2012] Nguyen, H.A.; Nguyen, T.H.; K?en, V.; Eijsink, V.G.; Haltrich, D.; Peterbauer, C.K. Heterologous expression and characterization of an N-acetyl-beta-D-hexosaminidase from Lactococcus lactis ssp. lactis IL1403 (2012), J. Agric. Food Chem., 60, 3275-3281.
[Bojarova 2019] Bojarova, P.; Kulik, N.; Slamova, K.; Hubalek, M.; Kotik, M.; Cvacka, J.; Pelantova, H.; Kren, V. Selective beta-N-acetylhexosaminidase from Aspergillus versicolor-a tool for producing bioactive carbohydrates (2019), Appl. Microbiol. Biotechnol., 103, 1737-1753 .
[Alteen 2016] Alteen, M.G.; Oehler, V.; Nemcovicova, I.; Wilson, I.B.; Vocadlo, D.J.; Gloster, T.M. Mechanism of human nucleocytoplasmic hexosaminidase D (2016), Biochemistry, 55, 2735-2747 .
[Chen 2018] Chen, W.; Shen, S.; Dong, L.; Zhang, J.; Yang, Q. Selective inhibition of beta-N-acetylhexosaminidases by thioglycosyl-naphthalimide hybrid molecules (2018), Bioorg. Med. Chem., 26, 394-400 .
[Dong 2019] Dong, L.; Shen, S.; Chen, W.; Lu, H.; Xu, D.; Jin, S.; Yang, Q.; Zhang, J. Glycosyl triazoles as novel insect beta-N-acetylhexosaminidase OfHex1 inhibitors Design, synthesis, molecular docking and MD simulations (2019), Bioorg. Med. Chem., 27, 2315-2322 .
[Jiang 2019] Jiang, S.; Jiang, H.; Zhou, Y.; Jiang, S.; Zhang, G. High-level expression of beta-N-acetylglucosaminidase BsNagZ in Pichia pastoris to obtain GlcNAc (2019), Bioprocess Biosyst. Eng., 42, 611-619 .
[Wang 2018] Wang, M.; Zhang, X.Y.; Guo, R.R.; Cai, Z.P.; Hu, X.C.; Chen, H.; Wei, S.; Voglmeir, J.; Liu, L. Cloning, purification and biochemical characterization of two beta-N-acetylhexosaminidases from the mucin-degrading gut bacterium Akkermansia muciniphila (2018), Carbohydr. Res., 457, 1-7 .
[Jamek 2018] Jamek, S.B.; Muschiol, J.; Holck, J.; Zeuner, B.; Busk, P.K.; Mikkelsen, J.D.; Meyer, A.S. Loop protein engineering for improved transglycosylation activity of a beta-N-acetylhexosaminidase (2018), ChemBioChem, 19, 1858-1865 .
[Skerlova 2018] Skerlova, J.; Blaha, J.; Pachl, P.; Hofbauerova, K.; Kukacka, Z.; Man, P.; Pompach, P.; Novak, P.; Otwinowski, Z.; Brynda, J.; Vanek, O.; Rezacova, P. Crystal structure of native beta-N-acetylhexosaminidase isolated from Aspergillus oryzae sheds light onto its substrate specificity, high stability, and regulation by propeptide (2018), FEBS J., 285, 580-598 .
[Sun 2018] Sun, Y.; Zhang, J.; Xiang, J. Molecular characterization and function of beta-N-acetylglucosaminidase from ridgetail white prawn Exopalaemon carinicauda (2018), Gene, 648, 12-20 .
[Wang 2019] Wang, M.; Zheng, F.; Wang, T.; Lyu, Y.M.; Alteen, M.G.; Cai, Z.P.; Cui, Z.L.; Liu, L.; Voglmeir, J. Characterization of Stackebrandtia nassauensis GH 20 beta-hexosaminidase, a versatile biocatalyst for chitobiose degradation (2019), Int. J. Mol. Sci., 20, 1243 .
[Zhang 2017] Zhang, Y.; Ji, J.; Zhao, X.; Jin, R.; Li, J.; Wan, H. Expression, purification and enzymatic properties of a beta-N-acetylhexosaminidase from brown planthopper, Nilaparvata lugens (2017), J. Asia Pac. Entomol., 20, 1340-1343 .
[Lv 2019] Lv, C.; Gu, T.; Xu, K.; Gu, J.; Li, L.; Liu, X.; Zhang, A.; Gao, S.; Li, W.; Zhao, G. Biochemical characterization of a beta-N-acetylhexosaminidase from Streptomyces alfalfae and its application in the production of N-acetyl-D-glucosamine (2019), J. Biosci. Bioeng., 128, 135-141 .
[Shen 2018] Shen, S.; Chen, W.; Dong, L.; Yang, Q.; Lu, H.; Zhang, J. Design and synthesis of naphthalimide group-bearing thioglycosides as novel beta-N-acetylhexosaminidases inhibitors (2018), J. Enzyme Inhib. Med. Chem., 33, 445-452 .
[Wang 2023] Wang, Y.H.; Liu, W.; Cheng, J.; Li, R.J.; Wen, J.; Mysore, K.S.; Xie, Z.P.; Reinhardt, D.; Staehelin, C. An extracellular beta-N-acetylhexosaminidase of Medicago truncatula hydrolyzes chitooligosaccharides and is involved in arbuscular mycorrhizal symbiosis but not required for nodulation (2023), New Phytol., 239, 1954-1973.